Pathway figure: MIR17HG targets in systemic lupus erythematosus (SLE)
Paper: Association of microRNA 17 host gene variant (rs4284505) with susceptibility and severity of systemic lupus erythematosus. Abdelhady R. Abdel‐Gawad, et al. Immun Inflamm Dis. 2020 Dec;8(4):595-604. PMC7654399, F1

Caption: MIR17HG targets in systemic lupus erythematosus (SLE). SLE is an autoimmune disease featured by increased production of autoantibodies that are specific for self‐antigens, resulting in a wide range of clinical presentations. A, The miR‐17‐92 host gene family enclose a cluster of six microRNAs (miR‐17, miR‐18a, miR‐19a, miR‐20a, miR‐19b‐1, and miR‐92a‐1). Functional enrichment pathway analysis using Diana lab tools (http://diana.imis.athena-innovation.gr/DianaTools/index.php) revealed that these miRNAs could target at least 18 genes in the SLE pathway (KEGG ID: hsa05322, P = 1.179199e−43). B, The miR‐17‐92 cluster‐targeted genes (red‐colored boxes) code for the different histone family members (ie, H2A, H2B, H3, and H4), which are implicated in autoantigen clearance and tolerance mechanism and the major histocompatibility complex class II (MHCII), which is implicated in antigen presentation mediated by MHCII. All the previous stages of antigen processing and autoantibodies generation lead to tissue injury and end‐organ damage, (http://www.kegg.jp/kegg/kegg1.html). C3, complement 3; dsDNA, double‐stranded DNA; IFN‐γ, interferon‐γ; IgG, immunoglobulin G; IL‐10, interleukin 10; JAK‐STAT, Janus kinase‐signal transducer and activator of transcription; KEGG, Kyoto Encyclopedia of Genes and Genomes; MIR17HG, microRNA 17‐92 cluster host gene; NMDAR, N‐methyl‐d‐aspartate receptor; snRNP, small nuclear ribonucleoproteins; TCR, T cell receptor; TNF‐α, tumor necrosis factor‐α
